MNXR110876: 2'-deoxymugineic acid,2-oxoglutarate:oxygen oxidoreductase(2-hydroxylating)

Reaction: 2-oxoglutarate + 2'-deoxymugineate + O2 = CO2 + mugineate + succinate
Mass and charge balanced.
Compounds:
- 2-oxoglutarate (MNXM1368744; chebi:16810), C5H4O5, charge -2, SMILES O=C([O-])CCC(=O)C(=O)[O-]
- 2'-deoxymugineate (MNXM727132; chebi:58487), C12H19N2O7, charge -1, SMILES O=C([O-])[C@H](CC[NH+]1CC[C@H]1C(=O)[O-])[NH2+]CC[C@H](O)C(=O)[O-]
- O2 (MNXM735438; chebi:15379), O2, charge 0, SMILES O=O
- CO2 (MNXM13; chebi:16526), CO2, charge 0, SMILES O=C=O
- mugineate (MNXM2400; chebi:77826), C12H19N2O8, charge -1, SMILES O=C([O-])[C@@H]([NH2+]CC[C@H](O)C(=O)[O-])[C@@H](O)C[NH+]1CC[C@H]1C(=O)[O-]
- succinate (MNXM25; chebi:30031), C4H4O4, charge -2, SMILES O=C([O-])CCC(=O)[O-]
EC numbers: 1.14.11.24 (2'-deoxymugineic-acid 2'-dioxygenase)

The same reaction in each source database:
- KEGG R07185 (2'-deoxymugineic acid,2-oxoglutarate:oxygen oxidoreductase(2-hydroxylating)): 2'-Deoxymugineic acid + 2-Oxoglutarate + Oxygen <=> Mugineic acid + Succinate + CO2
- MetaCyc 1.14.11.24-RXN: 2'-deoxymugineate + 2-oxoglutarate + dioxygen => H+ + mugineate + succinate + CO2
- Rhea 12200: 2'-deoxymugineate + 2-oxoglutarate + O2 = mugineate + succinate + CO2
- ModelSEED rxn04966 (2'-deoxymugineic acid,2-oxoglutarate:oxygen oxidoreductase(2-hydroxylating); 2'-deoxymugineic acid,2-oxoglutarate:oxygen; 2'-deoxymugineic acid,2-oxoglutarate:oxygen oxidoreductase (2-hydroxylating); 2'-deoxymugineic-acid 2'-dioxygenase; IDS3; R07185; oxidoreductase(2-hydroxylating)): O2 + 2-Oxoglutarate + 2'-Deoxymugineic acid = CO2 + Succinate + Mugineic acid
